Olfr690 (MGI:MGI:3030524)
GO-CAM causal activity model. Organism: Mus musculus.

Annotated activities:
- Or52b1 acts causally upstream of or within G protein-coupled receptor signaling pathway [sequence alignment: PMID 14611657]
- Or52b1 acts causally upstream of or within sensory perception of smell [sequence alignment: PMID 14611657]
- Or52b1 has olfactory receptor activity [sequence alignment: PMID 14611657]
Other statements:
- Or52b1 (located in membrane) [sequence alignment: PMID 14611657]